SynGO synapse annotation of Cbln1
GO-CAM causal activity model. Organism: Mus musculus.
Rationale: Fig.4: "Cbln1 directly promotes the clustering of GluD2 and other postsynaptic molecules" Cbln1 interacts with the postsynaptic protein GluD2. GluD2 clustered in Purkinje cells around beads coated with HA-Cbln1. With GluD2, shank-2, homer-3, and GluA2 clustered in Purkinje cells around the beads coated with HA-Cbln1.. Experimental description: 20/11/2017 Pim - Overexpressed protein is of mouse species: " cDNA encoding hemagglutinin (HA) was added to the 5' end of mouse Cbln1 cDNA; ..." - Cell culures were of mouse species: "Mixed cerebellar cultures were prepared from embryonic day 17 to day-of-birth ICR, GluD2-null (ho5J) or cbln1-null mice "
Gene products: Cbln1

Annotated activities:
1. activity of Cbln1 [cell-based assay, confocal microscopy, electron microscopy, knockout, over expression analysis: PMID 20395510]
   part of: regulation of postsynaptic density assembly (occurs in glutamatergic synapse (part of cerebellum)) [PMID 20395510]